# Anagrelide hydrochloride hydrate (JAN)
KEGG drug D10255
Also called: Anagrelide hydrochloride monohydrate; Agrylin (TN)

Properties:
  Formula: C10H7Cl2N3O. HCl. H2O
  Exact mass: 308.9839
  Mol weight: 310.56

Efficacy:
  Thrombocythemia treatment, Platelet aggregation inhibitor, Phosphodiesterase inhibitor

Targets:
  PDE3

Pathways of the targets:
  Purine metabolism (hsa00230)

Metabolism:
  Enzyme: CYP1A1, CYP1A2

Interactions:
  Drug interaction

Class:
  Cardiovascular agent
  DG01507  Phosphodiesterase III inhibitor
  Metabolizing enzyme substrate
  DG01891  CYP1A1 substrate
  DG01892  CYP1A2 substrate

Products:
  (DG00727): D02933<US> D10255<JP>

Classification:
  Anatomical Therapeutic Chemical (ATC) classification > L ANTINEOPLASTIC AND IMMUNOMODULATING AGENTS > L01 ANTINEOPLASTIC AGENTS > L01X OTHER ANTINEOPLASTIC AGENTS > L01XX Other antineoplastic agents > L01XX35 Anagrelide
  USP drug classification > Blood Products and Modifiers > Blood Products and Modifiers, Other > Anagrelide
  Therapeutic category of drugs in Japan > 4  Agents affecting cellular function > 42  Antineoplastics > 429  Miscellaneous > 4299  Others
  Drug groups > Cardiovascular agent > DG01507  Phosphodiesterase III inhibitor > DG00727  Anagrelide
  Drug groups > Metabolizing enzyme substrate > DG01891  CYP1A1 substrate > DG00727  Anagrelide
  Drug groups > Metabolizing enzyme substrate > DG01892  CYP1A2 substrate > DG00727  Anagrelide
  Target-based classification of drugs > Enzymes > Hydrolases (EC3) > Phosphodiesterases > PDE3
  New drug approvals in Japan [br08318.html] > Drugs with new active ingredients
  Drug metabolizing enzymes and transporters [br08309.html] > Drug metabolizing enzymes

Comment:
  Therapeutic category: 4299
  ATC code: L01XX35
  Chemical structure group: DG00727
  Product (DG00727): D10255<JP/US>

Cross-references:
  CAS: 823178-43-4
  PubChem: 163312286
